Pathway figure: Biosynthetic Pathway of JA.DAD1, the lipolytic enzyme, had long been sought and was identified in this study
Paper: The DEFECTIVE IN ANTHER DEHISCENCE1 Gene Encodes a Novel Phospholipase A1 Catalyzing the Initial Step of Jasmonic Acid Biosynthesis, Which Synchronizes Pollen Maturation, Anther Dehiscence, and Flower Opening in Arabidopsis. Sumie Ishiguro, et al. Plant Cell. 2001 Oct;13(10):2191-2210. PMC139153, F1

Caption: Biosynthetic Pathway of JA.DAD1, the lipolytic enzyme, had long been sought and was identified in this study. The downstream steps from LA had been established (; ; ). Some compounds sharing the pathway also are indicated.
